Organism: Staphylococcus aureus (strain Mu50 / ATCC 700699)

Sub-pathway: sn-glycerol 3-phosphate from glycerol
Step 1 of 1: Glycerol kinase, gene glpK (SAV1301), UniProt P63741, EC 2.7.1.30
  glycerol + ATP = sn-glycerol 3-phosphate + ADP + H(+) [RHEA:21644]
  Regulation: Activated by phosphorylation and inhibited by fructose 1,6-bisphosphate (FBP).
  Function: Key enzyme in the regulation of glycerol uptake and metabolism. Catalyzes the phosphorylation of glycerol to yield sn-glycerol 3-phosphate.
  Evidence for the pathway: by sequence model

Sub-pathway: glycerone phosphate from sn-glycerol 3-phosphate (aerobic route)
Step 1 of 1: Aerobic glycerol-3-phosphate dehydrogenase, gene glpD (SAV1302), UniProt Q99UH2, EC 1.1.5.3
  a quinone + sn-glycerol 3-phosphate = dihydroxyacetone phosphate + a quinol [RHEA:18977]
  Cofactors: FAD
  Location: Cytoplasm

Pathway: glycerol degradation via glycerol kinase pathway (polyol metabolism) in Staphylococcus aureus (strain Mu50 / ATCC 700699).
